Pathway figure: Long noncoding RNA: TRIMming the viral load
Paper: Long noncoding RNA: TRIMming the viral load. Akhilesh Kumar, et al. Cell Mol Immunol. 2019 Nov;16(11):843-845. PMC6828744, F1
Text mining of the figure suggests these Homo sapiens genes: TLR3, TLR9, TLR7, TLR8, CTD, MAVS, AIM2, IFI16, TRIM25, TANK, CGAS, TRAF3, IRF3, IRF7

Caption: Role of long noncoding RNA in the RIG-I-mediated antiviral signaling pathway: a Viral PAMPs are recognized by intracellular PRRs followed by recruitment of different adapter proteins, including TIR-domain-containing adapter-inducing interferon-β (TRIF), Myeloid Differentiation Primary Response 88 (MyD88), mitochondria localized IPS-1, and endoplasmic reticulum-localized stimulator of interferon genes (STING) to activate TBK1/IKKε and the IKK complex. Activated TBK1 and IKK phosphorylate IRF3/7 or IκB, leading to activation and nuclear translocation of IRF3/7 or NF-κB, consequently increasing the transcription of Type-I interferons and proinflammatory cytokines. After sensing viral DNA, AIM2 also induces the conversion of the inactive form of proIL-1β to its bioactive form IL-1β through an inflammasome complex that consists of ASC and caspase-1. Interferons and proinflammatory cytokines collectively help resolve viral infection. b Inactive RIG-I exists in a closed conformation with its CTD masking the CARDs. RNA binding to the helicase domain unmasks the CARD for downstream signaling and allows binding of the TRIM25 interaction to host long noncoding RNA lnczc3h7a to the helicase domain of RIG-I. Lnczc3h7a acts as a scaffold to facilitate the RIG-I-TRIM25 interaction so that TRIM25 can add K63-linked ubiquitin chains to the CARD of RIG-I. Ubiquitination results in RIG-I oligomerization and interaction with IPS-1. IPS-1 then recruits several signaling proteins to finally activate IRF3/7 or NF-kB, which upon nuclear translocation induce Type-I interferons and proinflammatory cytokines
